# C1b-C2b:*-*:C8y+C8y-C2y+C8y; N4x-N2x:*-*:C8y+C8y-C2y+C2y
KEGG reaction class RC01983 (atom-type changes at the reaction centre, the different atoms and the matched atoms)

[Substrate-product pairs]
* Bilirubin / Biliverdin
* L-Urobilinogen / L-Urobilin
* I-Urobilinogen / Urobilin
* D-Urobilinogen / D-Urobilin

[Reactions]
* 2 D-Urobilinogen + Oxygen <=> 2 D-Urobilin + 2 H2O (R00070)
* Bilirubin + NAD+ <=> Biliverdin + NADH + H+ (R02391)
* Bilirubin + NADP+ <=> Biliverdin + NADPH + H+ (R02393)
* 2 Bilirubin + Oxygen <=> 2 Biliverdin + 2 H2O (R02394)
* 2 I-Urobilinogen + Oxygen <=> 2 Urobilin + 2 H2O (R06254)
* 2 L-Urobilinogen + Oxygen <=> 2 L-Urobilin + 2 H2O (R06255)
* Bilirubin + Oxidised coenzyme F420-(gamma-Glu)n <=> Biliverdin + Reduced coenzyme F420-(gamma-Glu)n (R12481)

[Pathways]
* Porphyrin metabolism (rn00860)
* Metabolic pathways (rn01100)
* Biosynthesis of secondary metabolites (rn01110)

[Orthologs]
* biliverdin reductase [EC:1.3.1.24] (K00214)
* biliverdin reductase / flavin reductase [EC:1.3.1.24 1.5.1.30] (K05901)
* bilirubin oxidase [EC:1.3.3.5] (K08100)
* F420H(2)-dependent biliverdin reductase [EC:1.3.98.-] (K23825)
